MNXR204915: reaction in the MetaNetX namespace

Reaction: globoside (MNXM1560614) [side 1] = globoside (MNXM1560614) [side 2]
Mass and charge balanced. Transport between compartments.
Compounds:
- globoside (MNXM1560614; vmhM:gbside_hs), C56H102N2O23, charge 0, SMILES CCCCCCCCCCCCC/C=C\[C@@H](O)[C@H](CO[C@@H]1O[C@H](CO)[C@@H](O[C@@H]2O[C@H](CO)[C@H](O[C@H]3O[C@H](CO)[C@H](O)[C@H](O[C@@H]4O[C@H](CO)[C@H](O)[C@H](O)[C@H]4N=C(C)O)[C@H]3O)[C@H](O)[C@H]2O)[C@H](O)C1O)N=C(O)CCCCCCCCCCC

The same reaction in each source database:
- VMH GBSIDEte: globoside [cytosol] => globoside [extracellular]
- VMH GBSIDEtl: globoside [cytosol] => globoside [lysosome]
